Mrpl15: innate immunity interactions
Curated in InnateDB. Organism: Mus musculus.

- Complex of 291 interactors (physical association; G3bp1 rna, Mug1 rna, Sepsecs rna, Kif24 rna, Rtn3 rna, Tmem210 rna, Bpifb5 rna, Bcas1 rna, Mamld1 rna, 4933411K16Rik rna, Mfge8 rna, Tead3 rna, Cope rna, P4htm rna, Dnttip1 rna, Rab11fip2 rna, Dnajc10 rna, Src rna, Fbxo28 rna, Fstl4 rna, Mrpl15 rna, Zc3h10 rna, Mob3b rna, Mt4 rna, Bdkrb1 rna, Hmox1 rna, 6030452D12Rik rna, Ubr3 rna, Ikbke rna, Ctnna1 rna, Dcaf7 rna, Kndc1 rna, Camk1g rna, Dcaf5 rna, Hira rna, Ranbp2 rna, Kpnb1 rna, Mink1 rna, BC025446 rna, 1700019G17Rik rna, Ddx17 rna, Taar9 rna, Pgf rna, Mapk8ip2 rna, Rps2 rna, Slc25a4 rna, Chid1 rna, Slc25a1 rna, Pycrl rna, Tmprss3 rna, Gm6460 rna, Draxin rna, Tnxb rna, Fus rna, Rangap1 rna, Stk17b rna, Gtpbp6 rna, Fgfr4 rna, Miox rna, 2310061C15Rik rna, Tnrc6c rna, Nlrc5 rna, Epn1 rna, Dlst rna, Neu1 rna, Asb13 rna, Rere rna, Luc7l2 rna, Srsf1 rna, Ccnc rna, Ebf4 rna, Chd4 rna, Mknk2 rna, Hadh rna, Scarf2 rna, 2310036O22Rik rna, Acsf2 rna, Cxcr4 rna, Ddi2 rna, Mtch2 rna, Zfp692 rna, Ifngr2 rna, March6 rna, Rundc3a rna, Snhg3 rna, Kpna2 rna, Sox15 rna, BC005537 rna, Hdac10 rna, Pcsk7 rna, Npm3 rna, Pfkl rna, Gabarap rna, Serpina10 rna, Ddx51 rna, Sdk2 rna, Csnk1g2 rna, Pi4ka rna, Rnf115 rna, Sumo3 rna, Gnpat rna, Masp2 rna, Tbrg4 rna, Vamp2 rna, Sdf2l1 rna, Alg9 rna, Cth rna, Parvg rna, Tssk5 rna, Sh3rf1 rna, Zranb2 rna, Sec24c rna, Recql5 rna, Psmd6 rna, Parl rna, Rsl24d1 rna, Rnf5 rna, Mdn1 rna, Rab4b rna, Rexo1 rna, Thumpd3 rna, Atp13a2 rna, Pou2af1 rna, Timm23 rna, Chd3 rna, Tmbim6 rna, Ifrd2 rna, Srsf5 rna, Gnas rna, Smg5 rna, Hnrnpab rna, Mal rna, Pex19 rna, Srpr rna, Rnf4 rna, Olfr1163 rna, Traf2 rna, Bap1 rna, Aspa rna, Shisa5 rna, Acaca rna, Ddx50 rna, Olfr684 rna, Rbx1 rna, Coq6 rna, Dtnb rna, Eif4g1 rna, Morc2a rna, Opn5 rna, Anapc2 rna, Lrrc33 rna, Rabggtb rna, Pdia6 rna, Tcf3 rna, Glt8d1 rna, Wdr61 rna, Inhbb rna, Adnp2 rna, Ilf3 rna, Ubp1 rna, Ranbp3 rna, R3hdm1 rna, Mcm7 rna, Xrn2 rna, Hiat1 rna, Mcm4 rna, Pa2g4 rna, P2rx4 rna, Dand5 rna, Slc29a1 rna, Elovl1 rna, Ccna2 rna, Rbm38 rna, Dtymk rna, Appbp2 rna, ORF61 rna, Mef2d rna, Mkrn1 rna, Tkt rna, Ddx49 rna, Dgkz rna, Amy1 rna, Nat10 rna, Ankzf1 rna, Cabin1 rna, Ptp4a2 rna, Lactb2 rna, Pml rna, Imp3 rna, Polr2d rna, Bst2 rna, Emd rna, 2010204K13Rik rna, D4Wsu53e rna, Lrrc71 rna, Rcl1 rna, Arhgap23 rna, Ahcy rna, Bhlhe40 rna, Cyb5r1 rna, Bag3 rna, Ivns1abp rna, Lphn1 rna, Ak2 rna, Spcs3 rna, Tug1 rna, Nedd8 rna, B4galt1 rna, Pitpnm2 rna, 2410001C21Rik rna, Actc1 rna, Rasal1 rna, Rnf123 rna, TDPOZ1 rna, 1300001I01Rik rna, Xrcc6bp1 rna, Rer1 rna, Cyb5b rna, Pcnp rna, Stmn1 rna, Nup62 rna, Gna11 rna, Ncapd2 rna, Dpp7 rna, Vipas39 rna, Arfgap1 rna, Cd72 rna, Mll2 rna, Klhdc2 rna, Mll3 rna, Rmnd1 rna, 2810008D09Rik rna, Wdr77 rna, Slc35c2 rna, Tlk2 rna, Pdcd6 rna, Irf3 rna, Rgl2 rna, Rrnad1 rna, Clk1 rna, BC005624 rna, Zcchc17 rna, Fermt3 rna, Dync1li1 rna, Ing4 rna, Ace rna, Mettl22 rna, Tef rna, Dnaja3 rna, Pafah1b3 rna, Pdcd11 rna, Atp2a1 rna, Sall1 rna, Ctsa rna, Atg4d rna, Rbm6 rna, Slc25a12 rna, Psmb7 rna, Dctn2 rna, Ino80 rna, Chtop rna, Fbxl3 rna, Bmi1 rna, Csnk1d rna, Arl1 rna, Clcn4-2 rna, Tuba3a rna, Oxct1 rna, Trim25 rna, Tbc1d23 rna, Pnp rna, Mbtd1 rna, Trim11 rna, Akt3 rna, Kif1c rna, Prpsap1 rna, Smap2 rna, Larp1 rna, Olfr456 rna, Supt4h1 rna, Spata2 rna, Uhrf1bp1l rna, Sae1 rna). rna immunoprecipitation, B cell, spleen, PMID 23553835